A drug

Properties:
  Type: Peptide
  Sequence: (alpha-subunit) APDVQDCPEC TLQENPFFSQ PGAPILQCMG CCFSRAYPTP LRSKKTMLVQ KNVTSESTCC VAKSYNRVTV MGGFKVENHT ACHCSTCYYH KS (Glycosylation site: 52; 78) (beta-subunit) SKEPLRPRCR PINATLAVEK EGCPVCITVN TTICAGYCPT MTRVLQGVLP ALPQVVCNYR DVRFESIRLP GCPRGVNPVV SYAVALSCQC ALCRRSTTDC GGPKDHPLTC DDPRFQDSSS SKAPPPSLPS PSRLPGPSDT PILPQ (Glycosylation site: 13; 30; 121; 127; 132; 138)

Efficacy:
  Ovulation inducing agent, Luteinizing hormone/choriogonadotropin receptor agonist

Diseases:
  Hypogonadotropic hypogonadism

Targets:
  LHCGR

Pathways of the targets:
  Calcium signaling pathway (hsa04020)
  Neuroactive ligand-receptor interaction (hsa04080)

Networks:
  KISS1-GnRH-LH/FSH-E2 signaling (nt06323)

Interactions:
  Drug interaction

This drug is Choriogonadotropin alfa (USAN/INN).
KEGG drug D03478
Also called: Choriogonadotropin alfa (genetical recombination) (JAN); Ovidrel (TN)

Classification:
  Anatomical Therapeutic Chemical (ATC) classification > G GENITO URINARY SYSTEM AND SEX HORMONES > G03 SEX HORMONES AND MODULATORS OF THE GENITAL SYSTEM > G03G GONADOTROPINS AND OTHER OVULATION STIMULANTS > G03GA Gonadotropins > G03GA08 Choriogonadotropin alfa
  USP drug classification > Hormonal Agents, Stimulant/Replacement/Modifying (Pituitary) > Choriogonadotropin Alfa
  USP drug classification > Infertility Agents > Choriogonadotropin Alfa
  Therapeutic category of drugs in Japan > 2  Agents affecting individual organs > 24  Hormones > 241  Pituitary hormone preparations > 2413  Gonadotropic hormones
  Target-based classification of drugs > G Protein-coupled receptors > Rhodopsin family > Lutropin-choriogonadotropic hormone > LHCGR
  New drug approvals in Europe [br08329.html] > European public assessment reports (EPAR) authorised medicine
  New drug approvals in Japan [br08318.html] > Drugs with new active ingredients

Comment:
  Gonadotropin, chorionic (human alfa-subunit protein moiety reduced), complex with chorionic gonadotropin (human beta-subunit protein moiety reduced)
  alfa-Subunit
  beta-Subunit (CAS 56832-34-9)
  Treatment of infertility, Cryptorchidism therapy adjuvant (recombinant human chorionic gonadotropin (rhCG))
  Therapeutic category: 2413
  ATC code: G03GA08
  Product: D03478<JP/US>

Cross-references:
  CAS: 177073-44-8
  PubChem: 17397614
